Agmatine biosynthesis in Escherichia coli O6:H1 (strain CFT073 / ATCC 700928 / UPEC)

Class: Amine and polyamine biosynthesis

Sub-pathway: agmatine from L-arginine
Step 1 of 1: Biosynthetic arginine decarboxylase, gene speA (c3524), UniProt Q8FE34, EC 4.1.1.19
  L-arginine + H(+) = agmatine + CO2 [RHEA:17641]
  Cofactors: Mg(2+), pyridoxal 5'-phosphate
  Location: Periplasm
  Function: Catalyzes the biosynthesis of agmatine from arginine.
